Reaction catalysed:
- Cd(2+)(in) + ATP + H2O = Cd(2+)(out) + ADP + phosphate + H(+)
Rhea reactions: Cd(2+)(in) + ATP + H2O = Cd(2+)(out) + ADP + phosphate + H(+) (RHEA:12132)

Swiss-Prot proteins (2 in 1 organisms):
- Saccharomyces cerevisiae (strain ATCC 204508 / S288c) (Baker's yeast): YCF1 (P39109), YOR1 (P53049)

This is EC 7.2.2.2, ABC-type Cd(2+) transporter.
Other names: ABC-type cadmium-transporter; cadmium-transporting ATPase
Class: Translocases (EC 7.-.-.-) > Catalysing the translocation of inorganic cations (EC 7.2.-.-) > Linked to the hydrolysis of a nucleoside triphosphate (EC 7.2.2.-)
Comments:
- A Saccharomyces cerevisiae enzyme that exports some heavy metals, especially Cd(2+), from the cytosol into the vacuole.
- Formerly EC 3.6.3.46.
